Relations of Homo sapiens TMEM201 in Comparative Toxicogenomics Database, through Pathway Commons

TMEM201 is affected by (+)-catechin [PMID 24763279]; 17beta-estradiol [PMID 23019147, 31614463]; 2,2',4,4'-Tetrabromodiphenyl ether [PMID 19095052]; Aflatoxin B2 alpha [PMID 30157460]; Arsenic [PMID 25304211]; Copper [PMID 20971185]; FR900359 [PMID 37730182]; N(alpha)-methyl-L-tryptophan [PMID 31054353]; all-trans-retinoic acid [PMID 33167477]; benzo[a]pyrene [PMID 22228805, 32234424]; benzo[e]pyrene [PMID 30157460]; bisphenol A [PMID 33376534]; caffeine [PMID 35688186]; calcitriol [PMID 21592394]; dicrotophos [PMID 28302478]; dioxygen [PMID 26516004]; doxorubicin [PMID 29803840]; formaldehyde [PMID 27664576]; ivermectin [PMID 32959892]; methapyrilene [PMID 30157460]; methyl methanesulfonate [PMID 23649840]; paracetamol [PMID 22230336, 29067470, 33387578]; potassium chromate [PMID 22714537]; silicon dioxide [PMID 25895662]; sodium arsenite [PMID 34032870].
TMEM201 is affected by sunitinib [PMID 31533062]; testosterone [PMID 21592394]; valproic acid [PMID 23179753, 29154799].